Selenocysteinyl-tRNA(Sec) biosynthesis in Rickettsia akari (strain Hartford)

Class: Aminoacyl-tRNA biosynthesis

Sub-pathway: L-seryl-tRNA(Sec) from L-serine and tRNA(Sec)
Step 1 of 1: Serine--tRNA ligase, gene serS (A1C_06075), UniProt A8GPX3, EC 6.1.1.11
  tRNA(Ser) + L-serine + ATP = L-seryl-tRNA(Ser) + AMP + diphosphate + H(+) [RHEA:12292]
  tRNA(Sec) + L-serine + ATP = L-seryl-tRNA(Sec) + AMP + diphosphate + H(+) [RHEA:42580]
  Location: Cytoplasm
  Evidence for the pathway: by sequence model
